Pathway figure: TR-binding and regulation of genes in the hedgehog signaling pathway in intestine based on ChIP-Seq and RNA-Seq data
Paper: Thyroid hormone receptor α controls larval intestinal epithelial cell death by regulating the CDK1 pathway. Yuta Tanizaki, et al. Commun Biol. 2022;5:112. PMC8821549, F3
Candidate Homo sapiens genes, from OCR of the figure and alias matching: SMO, KIF7, CUL1, HHIP, BCL2, HHAT, HHATL, SCUBE2, ECT, EVC, SPOP, SUFU, CUL3

Caption: The hedgehog signaling pathway was visualized with regard to genes regulated by T3 based on RNA-Seq and/or bound by TR based on ChIP-Seq. The arrows show functional interaction: green for activation; red for inhibition. Letters in red indicate upregulated genes in wild-type intestine after T3 treatment. Letters in black indicate genes with no change in wild-type intestine after T3 treatment. Red boxes indicate ChIP-Seq detected genes both with and without T3 treatment, and purple boxes indicate genes identified by ChIP-Seq only in wild type with T3 treatment. Note that many genes including Sonic hedgehog (Hh) were upregulated by T3 and also bound by TR. No downregulated genes were found by RNA-Seq in this pathway.
